Automatic matches of the figure's words to Homo sapiens gene names (unchecked): LYN, SOCS3, TYK2, JAK1, STAT3

Caption: Model of inhibition of IL-10 signaling by TNFα in human monocytes. Stimulation of human monocytes by TNFα induces phosphorylation of p47PHOX on Ser345, Ser328 and to a lesser extent Ser315 leading to ROS production by NOX2. NOX2-derived ROS switch on Lyn activity by inducing its oxidation. Active Lyn then induces the phosphorylation of SHP-1 on Tyr564 thus promoting its activation. Active SHP-1 then dephosphorylates IL-10-activated STAT3.
Paper: TNFα counteracts interleukin-10 anti-inflammatory pathway through the NOX2-Lyn-SHP-1 axis in human monocytes. Marwa Ben-Khemis, et al. Redox Biol. 2023 Nov;67:102898. PMC10539668, F8
Pathway figure: TNFA counteracts interleukin-10 anti-inflammatory pathway through the NOX2-Lyn-SHP-1 axis in human monocytes
